Acot13 (MGI:MGI:1914084)
Organism: Mus musculus
Type: Gene Ontology causal activity model

Other statements:
- Acot13 (located in mitochondrion (part of brain)) [high throughput direct assay: PMID 14651853]
- Acot13 (located in mitochondrion (part of heart)) [high throughput direct assay: PMID 14651853]
- Acot13 (located in mitochondrion (part of liver)) [high throughput direct assay: PMID 14651853]
- Acot13 (located in mitochondrion (part of metanephros)) [high throughput direct assay: PMID 14651853]
- Acot13 (located in mitochondrion) [high throughput direct assay: PMID 18614015]